Organism: Mus musculus

Receptors in cell-cell communication lists:
1. Lrp8 (Low-density lipoprotein receptor-related protein 8): listed by CellTalkDB, ConnectomeDB2025; inferred from the human pair; PMID 24760755, 37435859
2. Lrp2 (Low-density lipoprotein receptor-related protein 2): listed by CellTalkDB; PMID 22683052, 25974694
3. Lrp5 (Low-density lipoprotein receptor-related protein 5): listed by ConnectomeDB2025; PMID 37166989
4. Lrp6 (Low-density lipoprotein receptor-related protein 6): listed by ConnectomeDB2025; PMID 37166989

Ligand: Selenop
Protein name: Selenoprotein P